Reaction: oxidized [2Fe-2S]-[ferredoxin] (MNXM1089881) + 4-nitro-L-tryptophan zwitterion (MNXM1411960) + H2O (WATER) = reduced [2Fe-2S]-[ferredoxin] (MNXM1089882) + nitric oxide (MNXM1107902) + O2 (MNXM735438) + L-tryptophan (MNXM741553)
Not balanced or not checked.
Compounds:
- oxidized [2Fe-2S]-[ferredoxin] (MNXM1089881; rheaG:10000)
- 4-nitro-L-tryptophan zwitterion (MNXM1411960; chebi:232063), C11H11N3O4, charge 0, SMILES [NH3+][C@@H](CC1=CNC2=CC=CC([N+](=O)[O-])=C12)C(=O)[O-]
- H2O (WATER; mnx:WATER), H2O, charge 0, SMILES [H]O[H]
- reduced [2Fe-2S]-[ferredoxin] (MNXM1089882; rheaG:10001)
- nitric oxide (MNXM1107902; chebi:16480), NO, charge 0, SMILES [N]=O
- O2 (MNXM735438; chebi:15379), O2, charge 0, SMILES O=O
- L-tryptophan (MNXM741553; chebi:57912), C11H12N2O2, charge 0, SMILES [NH3+][C@@H](CC1=CNC2=C1C=CC=C2)C(=O)[O-]

The same reaction in each source database:
- Rhea: nitric oxide + L-tryptophan + reduced [2Fe-2S]-[ferredoxin] + O2 + H(+) = 4-nitro-L-tryptophan zwitterion + oxidized [2Fe-2S]-[ferredoxin] + H2O

Names: L-tryptophan 4-nitrase
EC numbers: 1.14.15.41 (L-tryptophan 4-nitrase)
Source identifiers: Rhea 82103
MetaNetX MNXR203503
